Organism: Rhizobium rhizogenes (strain K84 / ATCC BAA-868) (Agrobacterium radiobacter)

Sub-pathway: L-histidine from 5-phospho-alpha-D-ribose 1-diphosphate
Step 1 of 9: ATP phosphoribosyltransferase regulatory subunit, gene hisZ (Arad_1056), UniProt B9J9Y2
  Location: Cytoplasm
  Function: Required for the first step of histidine biosynthesis. May allow the feedback regulation of ATP phosphoribosyltransferase activity by histidine.
  Evidence for the pathway: by sequence model
Step 2 of 9: Phosphoribosyl-ATP pyrophosphatase, gene hisE (Arad_0053), UniProt B9JG64, EC 3.6.1.31
  1-(5-phospho-beta-D-ribosyl)-ATP + H2O = 1-(5-phospho-beta-D-ribosyl)-5'-AMP + diphosphate + H(+) [RHEA:22828]
  Location: Cytoplasm
  Evidence for the pathway: by sequence model
Step 3 of 9: Phosphoribosyl-AMP cyclohydrolase, gene hisI (Arad_2477), UniProt B9JFG9, EC 3.5.4.19
  1-(5-phospho-beta-D-ribosyl)-5'-AMP + H2O = 1-(5-phospho-beta-D-ribosyl)-5-[(5-phospho-beta-D-ribosylamino)methylideneamino]imidazole-4-carboxamide [RHEA:20049]
  Cofactors: Mg(2+), Zn(2+)
  Location: Cytoplasm
  Function: Catalyzes the hydrolysis of the adenine ring of phosphoribosyl-AMP.
  Evidence for the pathway: by sequence model
Step 4 of 9: 1-(5-phosphoribosyl)-5-[(5-phosphoribosylamino)methylideneamino] imidazole-4-carboxamide isomerase, gene hisA (Arad_0056), UniProt B9JG66, EC 5.3.1.16
  1-(5-phospho-beta-D-ribosyl)-5-[(5-phospho-beta-D-ribosylamino)methylideneamino]imidazole-4-carboxamide = 5-[(5-phospho-1-deoxy-D-ribulos-1-ylimino)methylamino]-1-(5-phospho-beta-D-ribosyl)imidazole-4-carboxamide [RHEA:15469]
  Location: Cytoplasm
  Evidence for the pathway: by sequence model

Pathway: L-histidine biosynthesis (amino-acid biosynthesis) in Rhizobium rhizogenes (strain K84 / ATCC BAA-868) (Agrobacterium radiobacter).
